A compound

Properties
- Formula: C11H17NO. HCl
- Exact mass: 215.1077
- Mol weight: 215.7197

Classification
- Animal drugs in Japan > 92  Agents affecting circulatory organs, respiratory organs and urinary organs > 923  Antitussives and expectorante > 9232  Ephedrine, ephedra and preparations

The compound described above: dl-Methylephedrine hydrochloride
KEGG compound C13639

Comment
- Same as: D02109

Cross-references
- CAS: 18760-80-0
- PubChem: 853983
- ChEBI: 79398
